Type: protein
Organism: Homo sapiens

Curated causal relations that act on it:
- PBRM1 (Protein polybromo-1) increases the expression of [this protein] by transcriptional regulation (indirect).
  Evidence (PMID 15601824; Homo sapiens, heart): We found that baf180 deficiency leads to a decreased expression of select target genes, such as [this protein] and ra targets rar_2 and crabpii in heart tissues.

Regulated entity: S100A13
Identifier: Q99584
Protein name: Protein S100-A13